A KEGG ortholog group

Functional classification
* KEGG Orthology (KO) > Brite Hierarchies > Protein families: signaling and cellular processes > Prokaryotic defense system
* Prokaryotic defense system > Toxin-antitoxin system (TA system) > Type II TA system > Type II TA system related factors

This ortholog is MqsR-controlled colanic acid and biofilm protein A.
KEGG ortholog K13650
Symbol: mcbA

Genes in model organisms
* Escherichia coli K-12 MG1655: mcbA

References
* Zhang XS et al. Escherichia coli transcription factor YncC (McbR) regulates colanic acid and biofilm formation by repressing expression of periplasmic protein YbiM (McbA). ISME J 2:615-31 (2008) doi:10.1038/ismej.2008.24
